EC 3.2.1.159: alpha-neoagaro-oligosaccharide hydrolase

Reaction catalysed:
- Hydrolysis of the 1,3-alpha-L-galactosidic linkages of neoagaro-oligosaccharides that are smaller than a hexamer, yielding 3,6-anhydro-L-galactose and D-galactose
Other names: alpha-NAOS hydrolase; alpha-neoagarooligosaccharide hydrolase
Comments:
- When neoagarohexaose is used as a substrate, the oligosaccharide is cleaved at the non-reducing end to produce 3,6-anhydro-L-galactose and agaropentaose, which is further hydrolyzed to agarobiose and agarotriose.
- With neoagarotetraose as substrate, the products are predominantly agarotriose and 3,6-anhydro-L-galactose.
- In Vibrio sp. the actions of EC 3.2.1.81 and EC 3.2.1.159 can be used to degrade agarose to 3,6-anhydro-L-galactose and D-galactose.
Class: Hydrolases (EC 3.-.-.-) > Glycosylases (EC 3.2.-.-) > Glycosidases, i.e. enzymes hydrolyzing O- and S-glycosyl compounds (EC 3.2.1.-)
